Target: DLAT
Organism: Homo sapiens
Identifier: P10515
Protein name: Dihydrolipoyllysine-residue acetyltransferase component of pyruvate dehydrogenase complex, mitochondrial

Regulation collected from pathway and interaction resources:
- PDK3 ([Pyruvate dehydrogenase (acetyl-transferring)] kinase isozyme 3, mitochondrial) acts on DLAT [DIP, HINT, HPRD, IntAct, Lit-BM-17, PhosphoPoint, SPIKE; PMID 17683942, 11978179, 15861126, 17532006, 33961781, 16189514]
- PDK2 ([Pyruvate dehydrogenase (acetyl-transferring)] kinase isozyme 2, mitochondrial) acts on DLAT [BioGRID, HINT, HPRD, PhosphoPoint, SPIKE; PMID 12816949, 11978179, 16189514]
- PDK1 ([Pyruvate dehydrogenase (acetyl-transferring)] kinase isozyme 1, mitochondrial) acts on DLAT [HPRD, PhosphoPoint, SPIKE; PMID 11978179, 16189514]
- PDK4 ([Pyruvate dehydrogenase (acetyl-transferring)] kinase isozyme 4, mitochondrial) acts on DLAT [HPRD, PhosphoPoint, SPIKE; PMID 11978179, 16189514]
- Signalling regulators without a cited paper, each activates DLAT: EP300, MDM2 [Wang]
- hsa-miR-122a;hsa-miR-122 targets the mRNA of DLAT [miRTarBase; PMID 38144299]
- Binding partners, no direction known: PDHA1 [HPRD, SPIKE; PMID 14638692, 16189514]; PDHB [HINT, IntAct, Lit-BM-17, SPIKE; PMID 14638692, 18206651, 33961781, 26186194, 16189514]; PDHX [HINT, HPRD, Lit-BM-17, SPIKE; PMID 14638692, 21988832, 16189514]

Intercellular roles and location: intracellular